RNase E specificity factor CsrD (csrD, b3252, UniProt P13518)

Organism: Escherichia coli K-12 MG1655
General function: regulation of RNA metabolic process
Specific function: Serves as a specificity factor required for RNase E-mediated decay of the small global regulatory RNAs CsrB and CsrC, it is probably not a nuclease. Nor does its activity involve c-di-GMP, despite its domain composition. Positively modulates motility gene expression, is also required for curli expression.

Gene Ontology:
Function: integral component of membrane; ncRNA catabolic process; plasma membrane; regulation of RNA metabolic process